Regulated entity: RNF138
Type: protein
Organism: Homo sapiens
Identifier: Q8WVD3
Protein name: E3 ubiquitin-protein ligase RNF138

Curated causal relations that act on it:
- UBE2K (Ubiquitin-conjugating enzyme E2 K) up-regulates the activity of RNF138 by binding.
  Evidence (PMID 16714285; Homo sapiens, HEK-293 cell): NARF exhibits E3 ubiquitin-ligase activity in cooperation with the ubiquitin conjugating enzyme, E2-25K. These data show that the auto-ubiquitylating activity of NARF is coordinated with E2-25K, and that the RING finger domain of NARF is indispensable for this reaction.
- ATM (Serine-protein kinase ATM) up-regulates the activity of RNF138 by phosphorylation at Ser124 (IIPNFQIsQDSVGNS).
  Evidence (PMID 27195665; Homo sapiens): We further confirm that RNF138 is phosphorylated by ATM at Ser124.
- CDK1 (Cyclin-dependent kinase 1) up-regulates the activity of RNF138 by phosphorylation at Thr27 (VCQEVLKtPVRTTAC).
  Evidence (PMID 38309501; Homo sapiens, HEK-293 cell): Altogether, our results suggest RNF138 is phosphorylated at position T27 in a CDK1- and CDK2-dependent manner.Altogether, our results suggest RNF138 is phosphorylated at position T27 in a CDK1- and CDK2-dependent manner.
- CDK2 (Cyclin-dependent kinase 2) up-regulates the activity of RNF138 by phosphorylation at Thr27 (VCQEVLKtPVRTTAC).
  Evidence (PMID 38309501; Homo sapiens, HEK-293 cell): Altogether, our results suggest RNF138 is phosphorylated at position T27 in a CDK1- and CDK2-dependent manner.Altogether, our results suggest RNF138 is phosphorylated at position T27 in a CDK1- and CDK2-dependent manner.
- Ub:E2 (complex: E2 conjugating enzyme, Ubiquitin) up-regulates the activity of RNF138 by ubiquitination.
  Evidence (PMID 34199813; Homo sapiens): The ubiquitination process is mediated sequentially by three classes of enzymes consisting of a Ub-activating enzyme E1, a Ub-conjugating enzyme E2, and a Ub ligase E3. Ub is first activated by E1 in an adenosine 5′-triphosphate (ATP)-dependent manner t